MNXR181127: alcohol dehydrogenase [NAD(P)+]

Reaction: NADH + (2E)-geranial + H(+) = (1R,2S,4R)-neodihydrocarveol + NAD(+)
Mass and charge balanced.
Compounds:
- NADH (MNXM10; chebi:57945), C21H27N7O14P2, charge -2, SMILES NC(=O)C1=CN([C@@H]2O[C@H](COP(=O)([O-])OP(=O)([O-])OC[C@H]3O[C@@H](N4C=NC5=C4N=CN=C5N)[C@H](O)[C@@H]3O)[C@@H](O)[C@H]2O)C=CC1
- (2E)-geranial (MNXM1368412; chebi:16980), C10H16O, charge 0, SMILES CC(C)=CCC/C(C)=C/C=O
- H(+) (MNXM1; mnx:PROTON), H, charge 1, SMILES [H+]
- (1R,2S,4R)-neodihydrocarveol (MNXM4156; chebi:152), C10H18O, charge 0, SMILES C=C(C)[C@@H]1CC[C@@H](C)[C@@H](O)C1
- NAD(+) (MNXM8; chebi:57540), C21H26N7O14P2, charge -1, SMILES NC(=O)C1=CC=C[N+]([C@@H]2O[C@H](COP(=O)([O-])OP(=O)([O-])OC[C@H]3O[C@@H](N4C=NC5=C4N=CN=C5N)[C@H](O)[C@@H]3O)[C@@H](O)[C@H]2O)=C1
EC numbers: 1.1.1.71 (alcohol dehydrogenase [NAD(P)(+)])

The same reaction in each source database:
- ModelSEED rxn35791 (alcohol dehydrogenase [NAD(P)+]; ALCOHOL-DEHYDROGENASE-NADP+-RXN.c.metaexp.CPD-10030_GERANIAL_NAD_NADH; alcohol dehydrogenase [NAD(P)]; alcohol:NAD(P)+ oxidoreductase; aldehyde reductase (NADPH/NADH); retinal reductase): NAD + (1R,2S,4R)-Neo-dihydrocarveol = NADH + H+ + Geranial
